# Ca2+ entry, Voltage-gated Ca2+ channel
KEGG network element N01637, Homo sapiens
Type: Reference

Definition
Ca2+(extracellular) -- CAV -> Ca2+(cyto)

Steps
(1) Ca2+(extracellular) (Calcium cation) is converted or moved to Ca2+(cyto) (Calcium cation) by CAV ((CACNA1A, CACNA1B, CACNA1C, CACNA1D, CACNA1E, CACNA1F, CACNA1G, CACNA1H, CACNA1I, CACNA1S), (CACNA2D1, CACNA2D2, CACNA2D3, CACNA2D4)+(CACNB1, CACNB2, CACNB3, CACNB4), (CACNG1, CACNG2, CACNG3, CACNG4, CACNG5, CACNG6, CACNG7)).

Metabolites
- Calcium cation (C00076)

Genes
- CACNA1A; calcium voltage-gated channel subunit alpha1 A (GeneID 773)
- CACNA1B; calcium voltage-gated channel subunit alpha1 B (GeneID 774)
- CACNA1C; calcium voltage-gated channel subunit alpha1 C (GeneID 775)
- CACNA1D; calcium voltage-gated channel subunit alpha1 D (GeneID 776)
- CACNA1E; calcium voltage-gated channel subunit alpha1 E (GeneID 777)
- CACNA1F; calcium voltage-gated channel subunit alpha1 F (GeneID 778)
- CACNA1G; calcium voltage-gated channel subunit alpha1 G (GeneID 8913)
- CACNA1H; calcium voltage-gated channel subunit alpha1 H (GeneID 8912)
- CACNA1I; calcium voltage-gated channel subunit alpha1 I (GeneID 8911)
- CACNA1S; calcium voltage-gated channel subunit alpha1 S (GeneID 779)
- CACNA2D1; calcium voltage-gated channel auxiliary subunit alpha2delta 1 (GeneID 781)
- CACNA2D2; calcium voltage-gated channel auxiliary subunit alpha2delta 2 (GeneID 9254)
- CACNA2D3; calcium voltage-gated channel auxiliary subunit alpha2delta 3 (GeneID 55799)
- CACNA2D4; calcium voltage-gated channel auxiliary subunit alpha2delta 4 (GeneID 93589)
- CACNB1; calcium voltage-gated channel auxiliary subunit beta 1 (GeneID 782)
- CACNB2; calcium voltage-gated channel auxiliary subunit beta 2 (GeneID 783)
- CACNB3; calcium voltage-gated channel auxiliary subunit beta 3 (GeneID 784)
- CACNB4; calcium voltage-gated channel auxiliary subunit beta 4 (GeneID 785)
- CACNG1; calcium voltage-gated channel auxiliary subunit gamma 1 (GeneID 786)
- CACNG2; calcium voltage-gated channel auxiliary subunit gamma 2 (GeneID 10369)
- CACNG3; calcium voltage-gated channel auxiliary subunit gamma 3 (GeneID 10368)
- CACNG4; calcium voltage-gated channel auxiliary subunit gamma 4 (GeneID 27092)
- CACNG5; calcium voltage-gated channel auxiliary subunit gamma 5 (GeneID 27091)
- CACNG6; calcium voltage-gated channel auxiliary subunit gamma 6 (GeneID 59285)
- CACNG7; calcium voltage-gated channel auxiliary subunit gamma 7 (GeneID 59284)

Network maps
- Calcium signaling (nt06528)

Pathways
- Calcium signaling pathway (hsa04020)

References
- Berridge MJ. Calcium signalling remodelling and disease. Biochem Soc Trans 40:297-309 (2012) PMID:22435804
